MNXR176965: RXN-761.c

Reaction: alpha-D-glucose 6-phosphate + ADP-alpha-D-glucose = H(+) + ADP + alpha,alpha-trehalose 6-phosphate
Mass and charge balanced.
Compounds:
- alpha-D-glucose 6-phosphate (MNXM1105855; chebi:58225), C6H11O9P, charge -2, SMILES O=P([O-])([O-])OC[C@H]1O[C@H](O)[C@H](O)[C@@H](O)[C@@H]1O
- ADP-alpha-D-glucose (MNXM1105977; chebi:57498), C16H23N5O15P2, charge -2, SMILES NC1=NC=NC2=C1N=CN2[C@@H]1O[C@H](COP(=O)([O-])OP(=O)([O-])O[C@H]2O[C@H](CO)[C@@H](O)[C@H](O)[C@H]2O)[C@@H](O)[C@H]1O
- H(+) (MNXM1; mnx:PROTON), H, charge 1, SMILES [H+]
- ADP (MNXM40333; chebi:456216), C10H12N5O10P2, charge -3, SMILES NC1=NC=NC2=C1N=CN2[C@@H]1O[C@H](COP(=O)([O-])OP(=O)([O-])[O-])[C@@H](O)[C@H]1O
- alpha,alpha-trehalose 6-phosphate (MNXM448; chebi:58429), C12H21O14P, charge -2, SMILES O=P([O-])([O-])OC[C@H]1O[C@H](O[C@H]2O[C@H](CO)[C@@H](O)[C@H](O)[C@H]2O)[C@H](O)[C@@H](O)[C@@H]1O
EC numbers: 2.4.1.-

The same reaction in each source database:
- ModelSEED rxn24327 (RXN-761.c): ADPglucose + alpha-D-Glucose 6-phosphate = ADP + Trehalose 6-phosphate
